Candidate Homo sapiens genes, from OCR of the figure and alias matching: SMO, CTNNB1, APC, NIN, SUFU, STK36

Caption: . Three signal pathways contribute to stemness properties of gastric cancer stem-like cells: Wnt/β-catenin signal pathway, Notch signal pathway, and Hedgehog signal pathway. (A) Wnt/β-catenin signal pathway: Wnt binds to its receptor-Frizzled to activate Dsh protein. The activated Dsh protein enhances the phosphorylation of GSK3β (a component of the cytoplasmic complex that promotes phosphorylation of β-catenin and its degradation), which inhibits the ability of GSK3β, further causing the accumulation of free and unphosphorylated β-catenin in the cytoplasm that is then translocated to the nucleus. In the nucleus, β-catenin binds to TCF/LEF to promote downstream target genes expression. (B) Notch signal pathway: Ligand binding-induced Notch activation causes γ-secretase (including Presenilin and Nicastrin) to cleave Notch COOH-terminal fragment to release NICD into the cytoplasm. Then, NICD translocates to the nucleus to interact with SKIP and CSL, which lead to SMRT/HDACs dissociation, further converting CSL to a transcriptional activator to initiate downstream gene expression. (C) Hedgehog signal pathway: Ptc-induced inhibition of Smo is reversed by Hh binding with Ptc, leading to the release of the complex of GLI (GLI/SUFU/SKT36) from microtubules, with GLI protein entering the nucleus to transcriptionally activate downstream target genes.
Paper: Gastric Cancer Stem Cells: Mechanisms and Therapeutic Approaches. Yan Fu, et al. Yonsei Med J. 2018 Dec 1;59(10):1150-1158. PMC6240570, F1
Pathway figure: Gastric Cancer Stem Cells: Mechanisms and Therapeutic Approaches
